IMP biosynthesis via salvage pathway in Mycobacterium tuberculosis (strain CDC 1551 / Oshkosh)

Class: Purine metabolism

Member: GMP reductase, gene guaB1 (MT1891), UniProt P9WKI2, EC 1.7.1.7
  GMP + NADPH + 2 H(+) => IMP + NH4(+) + NADP(+) [RHEA:17185]
  Cofactors: a monovalent cation
  Function: Involved in the purine-salvage pathway. Catalyzes the NADPH-dependent conversion of GMP to IMP.
  Evidence for the pathway: by sequence model

Sub-pathway: IMP from hypoxanthine
Step 1 of 1: Hypoxanthine-guanine phosphoribosyltransferase, gene hpt (MT3726), UniProt P9WHQ8, EC 2.4.2.8
  hypoxanthine + 5-phospho-alpha-D-ribose 1-diphosphate => IMP + diphosphate [RHEA:17973]
  guanine + 5-phospho-alpha-D-ribose 1-diphosphate => GMP + diphosphate [RHEA:25424]
  Cofactors: Mg(2+)
  Location: Cytoplasm
  Function: Purine salvage pathway enzyme that catalyzes the transfer of the ribosyl-5-phosphate group from 5-phospho-alpha-D-ribose 1-diphosphate (PRPP) to the N9 position of the 6-oxopurines hypoxanthine and guanine to form the corresponding ribonucleotides IMP (inosine 5'-monophosphate) and GMP (guanosine 5'-monophosphate), with the release of PPi.
  Evidence for the pathway: by similarity
